Caption: Nucleoside metabolism in DNA precursors synthesis (salvage pathway) by different kinases from human, vaccinia virus, and herpes simplex virus. HSV-tk418m is A167Y mutant HSV-tk armed into tk of WR VV backbone which is described earlier in the method . While wild type HSV-tk broadly phosphorylate purine and pyrimidine nucleosides and their analogs, A167Y mutant HSV-tk which is expressed by WOTS-418 phosphorylate purine nucleosides and it analog but not pyrimidine and its analogs. TS: Thymidylate synthase; TMPK: Thymidylate monophosphate kinase; CMPK: Cytidine monophosphate kinase; TDPK: Thiamin diphosphate kinase; NDPK: Nucleoside diphosphate kinase; TMPK: Thymidylate monophosphate kinase; NDPK: Nucleoside-diphosphate kinases; AMPK: AMP-activated protein kinase; GMPK: Guanylate monophosphate kinase; AMPK: AMP-activated protein kinase; GMPK: Guanylate monophosphate kinase.
Paper: Engineering and Preclinical Evaluation of Western Reserve Oncolytic Vaccinia Virus Expressing A167Y Mutant Herpes Simplex Virus Thymidine Kinase. S. M. Bakhtiar UL Islam, et al. Biomedicines. 2020 Oct;8(10):426. PMC7650665, F2
Pathway figure: Nucleoside metabolism in DNA precursors synthesis (salvage pathway) by different kinases from human, vaccinia virus, and herpes simplex virus
